A lipid-related gene of Macaca mulatta (LIPID MAPS Proteome Database).

KEGG pathways: Glycosaminoglycan biosynthesis - chondroitin sulfate / dermatan sulfate; Glycosaminoglycan biosynthesis - heparan sulfate / heparin; Glycosaminoglycan biosynthesis, linkage tetrasaccharide; Metabolic pathways
GO function: beta-N-acetylglucosaminylglycopeptide beta-1,4-galactosyltransferase activity (IEA); manganese ion binding (IEA); xylosylprotein 4-beta-galactosyltransferase activity (IEA)
GO process: extracellular fibril organization (IEA); glycosaminoglycan biosynthetic process (IEA); negative regulation of fibroblast proliferation (IEA); protein N-linked glycosylation (IEA); proteoglycan metabolic process (IEA)
GO component: Golgi apparatus (IEA); integral component of membrane (IEA)
Domains: Beta-1,4-galactosyltransferase; Galactosyltransferase, C-terminal; Galactosyltransferase, N-terminal; Nucleotide-diphospho-sugar transferases

Together, these records describe B4GALT7, xylosylprotein beta 1,4-galactosyltransferase, polypeptide 7 (Macaca mulatta).